BTSA1 compound
Danio rerio, Comparative Toxicogenomics Database, MeSH C000624319

Interactions in context:
- BTSA1 compound inhibits the reaction [Esketamine results in decreased expression of CASP9 protein] (PMID 38103741)

Effects on cell and tissue processes:
- BTSA1 compound inhibits the reaction [Esketamine results in decreased apoptotic process], in Embryo, Nonmammalian (PMID 38103741)
- BTSA1 compound results in increased apoptotic process, in Embryo, Nonmammalian (PMID 38103741)
- BTSA1 compound inhibits the reaction [Esketamine results in decreased growth], in Embryo, Nonmammalian (PMID 38103741)
